Streptozocin (part 4 of 25)
Rattus norvegicus, Comparative Toxicogenomics Database, MeSH D013311

- Streptozocin results in increased expression of and results in increased secretion of CCL2 protein (PMID 27664441)
- Valsartan inhibits the reaction [Streptozocin results in increased expression of CCL2 mRNA] (PMID 15284299, 17624267)
- Valsartan inhibits the reaction [Streptozocin results in increased expression of CCL2 protein] (PMID 17624267)
- vanadyl sulfate inhibits the reaction [Streptozocin results in increased expression of CCL2 mRNA] (PMID 16684804)
- [Resveratrol co-treated with Streptozocin] results in increased expression of CCL6 mRNA (PMID 25905778)
- Acetylcysteine inhibits the reaction [Streptozocin results in increased expression of CCN2 protein] (PMID 17270171)
- Aspirin inhibits the reaction [Streptozocin results in increased expression of CCN2 mRNA] (PMID 14586741)
- Enalapril inhibits the reaction [Streptozocin results in increased expression of CCN2 protein] (PMID 21416479)
- fenugreek seed meal inhibits the reaction [Streptozocin results in increased expression of CCN2 mRNA] (PMID 25057273)
- fenugreek seed meal inhibits the reaction [Streptozocin results in increased expression of CCN2 protein] (PMID 25057273)
- idebenone inhibits the reaction [Streptozocin results in increased expression of CCN2 protein] (PMID 28648635, 34175429)
- [Streptozocin co-treated with Resveratrol co-treated with Ramipril] results in decreased expression of CCN2 protein (PMID 31062909)
- XLF-III-43 inhibits the reaction [Streptozocin results in increased expression of CCN2 protein] (PMID 19895808)
- Zinc inhibits the reaction [Streptozocin results in increased expression of CCN2 protein] (PMID 19369054)
- Berberine affects the reaction [[Streptozocin co-treated with Dietary Carbohydrates co-treated with Dietary Fats] affects the expression of CCNT1 mRNA] (PMID 20828602)
- Berberine affects the reaction [[Streptozocin co-treated with Dietary Carbohydrates co-treated with Dietary Fats] affects the expression of CCNT1 protein] (PMID 20828602)
- Fenofibrate affects the reaction [[Streptozocin co-treated with Dietary Carbohydrates co-treated with Dietary Fats] affects the expression of CCNT1 mRNA] (PMID 20828602)
- Fenofibrate affects the reaction [[Streptozocin co-treated with Dietary Carbohydrates co-treated with Dietary Fats] affects the expression of CCNT1 protein] (PMID 20828602)
- Rosiglitazone affects the reaction [[Streptozocin co-treated with Dietary Carbohydrates co-treated with Dietary Fats] affects the expression of CCNT1 mRNA] (PMID 20828602)
- Rosiglitazone affects the reaction [[Streptozocin co-treated with Dietary Carbohydrates co-treated with Dietary Fats] affects the expression of CCNT1 protein] (PMID 20828602)
- [Streptozocin co-treated with Dietary Carbohydrates co-treated with Dietary Fats] affects the expression of CCNT1 mRNA (PMID 20828602)
- [Streptozocin co-treated with Dietary Carbohydrates co-treated with Dietary Fats] affects the expression of CCNT1 protein (PMID 20828602)
- Trientine inhibits the reaction [Streptozocin results in decreased expression of CCS mRNA] (PMID 24927960)
- Trientine inhibits the reaction [Streptozocin results in decreased expression of CCS protein] (PMID 24927960)
- [Resveratrol co-treated with Streptozocin] results in increased expression of CD163 mRNA (PMID 25905778)
- [Resveratrol co-treated with Streptozocin] results in increased expression of CD200R1L mRNA (PMID 25905778)
- [Resveratrol co-treated with Streptozocin] results in increased expression of CD53 mRNA (PMID 25905778)
- [Resveratrol co-treated with Streptozocin] results in increased expression of CD5L mRNA (PMID 25905778)
- nifuroxazide inhibits the reaction [Streptozocin results in increased expression of CD68 protein] (PMID 29291386)
- [Resveratrol co-treated with Streptozocin] results in increased expression of CD68 mRNA (PMID 25905778)
- [Resveratrol co-treated with Streptozocin] results in increased expression of CD86 mRNA (PMID 25905778)
- Berberine affects the reaction [[Streptozocin co-treated with Dietary Carbohydrates co-treated with Dietary Fats] affects the expression of CDK9 mRNA] (PMID 20828602)
- Berberine affects the reaction [[Streptozocin co-treated with Dietary Carbohydrates co-treated with Dietary Fats] affects the expression of CDK9 protein] (PMID 20828602)
- Fenofibrate affects the reaction [[Streptozocin co-treated with Dietary Carbohydrates co-treated with Dietary Fats] affects the expression of CDK9 mRNA] (PMID 20828602)
- Fenofibrate affects the reaction [[Streptozocin co-treated with Dietary Carbohydrates co-treated with Dietary Fats] affects the expression of CDK9 protein] (PMID 20828602)
- Rosiglitazone affects the reaction [[Streptozocin co-treated with Dietary Carbohydrates co-treated with Dietary Fats] affects the expression of CDK9 mRNA] (PMID 20828602)
- Rosiglitazone affects the reaction [[Streptozocin co-treated with Dietary Carbohydrates co-treated with Dietary Fats] affects the expression of CDK9 protein] (PMID 20828602)
- [Streptozocin co-treated with Dietary Carbohydrates co-treated with Dietary Fats] affects the expression of CDK9 mRNA (PMID 20828602)
- [Streptozocin co-treated with Dietary Carbohydrates co-treated with Dietary Fats] affects the expression of CDK9 protein (PMID 20828602)
- Organoselenium Compounds inhibits the reaction [Streptozocin results in increased expression of CDKN1A protein] (PMID 25301743)
- Streptozocin promotes the reaction [SETD7 protein binds to CDKN1A promoter] (PMID 27652271)
- [Resveratrol co-treated with Streptozocin] results in increased expression of CEBPD mRNA (PMID 25905778)
- [Resveratrol co-treated with Streptozocin] results in increased expression of CES2C mRNA (PMID 25905778)
- fasudil inhibits the reaction [Streptozocin results in increased phosphorylation of CFL1 protein] (PMID 22062134)
- [Resveratrol co-treated with Streptozocin] results in increased expression of CFP mRNA (PMID 25905778)
- Inositol inhibits the reaction [Streptozocin affects the localization of CHAT protein] (PMID 2431858)
- Phycocyanin inhibits the reaction [Streptozocin results in decreased expression of CHAT protein] (PMID 32805344)
- Rivastigmine inhibits the reaction [Streptozocin results in decreased expression of CHAT protein] (PMID 32805344)
- 1-hexacosanol inhibits the reaction [Streptozocin affects the expression of CHRM2 mRNA] (PMID 17989502)
- Phlorhizin inhibits the reaction [Streptozocin results in increased expression of CHRM2 mRNA] (PMID 18715473)
- Phlorhizin inhibits the reaction [Streptozocin results in increased expression of CHRM2 protein] (PMID 18715473)
- 1-hexacosanol inhibits the reaction [Streptozocin affects the expression of CHRM3 mRNA] (PMID 17989502)
- Quercetin inhibits the reaction [Streptozocin results in increased expression of CHUK protein] (PMID 16177186)
- [Resveratrol co-treated with Streptozocin] results in increased expression of CIDEA mRNA (PMID 25905778)
- Trientine inhibits the reaction [Streptozocin results in increased expression of CISD1 protein] (PMID 19634143)
- vanadyl sulfate inhibits the reaction [Streptozocin results in increased expression of CITED2 mRNA] (PMID 16684804)
- vanadyl sulfate inhibits the reaction [Streptozocin results in decreased expression of CKMT2 mRNA] (PMID 16684804)
- [Resveratrol co-treated with Streptozocin] results in increased expression of CLEC4F mRNA (PMID 25905778)
- Trientine inhibits the reaction [Streptozocin results in increased expression of CLU protein] (PMID 19634143)
- [Fructose co-treated with Streptozocin] results in decreased expression of CNR1 mRNA (PMID 31468622)
- Ghrelin inhibits the reaction [[Fructose co-treated with Streptozocin] results in decreased expression of CNR1 mRNA] (PMID 31468622)
- INS1 protein inhibits the reaction [Streptozocin results in increased expression of COL3A1 protein] (PMID 29682576)
- benazepril inhibits the reaction [Streptozocin results in increased expression of COL4A1 mRNA] (PMID 11798618)
- MFN2 protein mutant form inhibits the reaction [Streptozocin promotes the reaction [TFAP2A protein binds to COL4A1 promoter]] (PMID 27997345)
- MFN2 protein mutant form inhibits the reaction [Streptozocin results in increased expression of COL4A1 mRNA] (PMID 27997345)
- Streptozocin promotes the reaction [TFAP2A protein binds to COL4A1 promoter] (PMID 27997345)
- Zinc inhibits the reaction [Streptozocin results in increased expression of COL4A3 mRNA] (PMID 31009641)
- Trientine inhibits the reaction [Streptozocin results in increased expression of COL6A1 protein] (PMID 19634143)
- Trientine inhibits the reaction [Streptozocin results in increased expression of COL6A2 protein] (PMID 19634143)
- Trientine inhibits the reaction [Streptozocin results in increased expression of COL6A3 protein] (PMID 19634143)
- [Resveratrol co-treated with Streptozocin] results in increased expression of COTL1 mRNA (PMID 25905778)
- caryophyllene inhibits the reaction [Streptozocin results in decreased expression of CP protein] (PMID 26748309)
- Glyburide inhibits the reaction [Streptozocin results in decreased expression of CP protein] (PMID 26748309)
- [Resveratrol co-treated with Streptozocin] results in decreased expression of CPT1A mRNA (PMID 25905778)
- vanadyl sulfate inhibits the reaction [Streptozocin results in increased expression of CPT1A mRNA] (PMID 16684804)
- Trientine inhibits the reaction [Streptozocin results in increased expression of CPT2 protein] (PMID 21136691)
- Memantine inhibits the reaction [Streptozocin results in decreased phosphorylation of CREB1 protein] (PMID 23562514)
- [Streptozocin co-treated with Dietary Fats] results in decreased expression of CREB1 mRNA (PMID 20665664)
- xanthoceraside inhibits the reaction [Streptozocin results in decreased phosphorylation of CREB1 protein] (PMID 23562514)
- [Resveratrol co-treated with Streptozocin] results in decreased expression of CROT mRNA (PMID 25905778)
- Trientine inhibits the reaction [Streptozocin results in decreased expression of CRYZ protein] (PMID 19634143)
- [Resveratrol co-treated with Streptozocin] results in increased expression of CSF1R mRNA (PMID 25905778)
- vanadyl sulfate inhibits the reaction [Streptozocin results in increased expression of CSRP3 mRNA] (PMID 16684804)
- Glyburide inhibits the reaction [Streptozocin results in increased expression of CST3 protein] (PMID 33387473)
- Metformin inhibits the reaction [[Streptozocin co-treated with Fructose] results in increased expression of CST3 protein] (PMID 30551545)
- [Streptozocin co-treated with Fructose] results in increased expression of CST3 protein (PMID 30551545)
- Tropisetron inhibits the reaction [Streptozocin results in increased expression of CST3 protein] (PMID 33387473)
- [Resveratrol co-treated with Streptozocin] results in increased expression of CTSS mRNA (PMID 25905778)
- vanadyl sulfate inhibits the reaction [Streptozocin results in increased expression of CTSS mRNA] (PMID 16684804)
- bicalutamide promotes the reaction [[Streptozocin co-treated with Dietary Fats] results in decreased expression of CUBN protein] (PMID 35151640)
- [Streptozocin co-treated with Dietary Fats] results in decreased expression of CUBN protein (PMID 35151640)
- [Dietary Fats co-treated with Streptozocin] inhibits the reaction [Ovalbumin results in increased expression of CXCL1 protein] (PMID 36547818)
- Metformin promotes the reaction [[Dietary Fats co-treated with Streptozocin] inhibits the reaction [Ovalbumin results in increased expression of CXCL1 protein]] (PMID 36547818)
- diphenyldiselenide inhibits the reaction [Streptozocin results in increased expression of CXCL8 mRNA] (PMID 33639173)
- Metformin inhibits the reaction [Streptozocin results in increased expression of CXCL8 mRNA] (PMID 33639173)
- [Streptozocin co-treated with Tobacco Smoke Pollution] results in increased expression of CXCR4 protein (PMID 30421503)
- Bezafibrate inhibits the reaction [Streptozocin results in increased expression of CYBA mRNA] (PMID 12967931)
- candesartan inhibits the reaction [Streptozocin results in increased expression of CYBA mRNA] (PMID 16139267)
- [Carbamazepine affects the susceptibility to [Dietary Fats co-treated with Streptozocin]] which results in decreased expression of CYBA mRNA (PMID 35786680)
- [Dietary Fats co-treated with Streptozocin] results in increased expression of CYBA protein (PMID 35786680)
- [Resveratrol co-treated with Streptozocin] results in increased expression of CYBA mRNA (PMID 25905778)
- [[Streptozocin co-treated with Carbamazepine] affects the susceptibility to Dietary Fats] which results in decreased expression of CYBA mRNA (PMID 35786680)
- [[Streptozocin co-treated with Carbamazepine] affects the susceptibility to Dietary Fats] which results in increased expression of CYBA protein (PMID 35786680)
- Metformin inhibits the reaction [[Streptozocin co-treated with Dietary Fats] results in increased expression of CYBB protein] (PMID 35085591)
- [Streptozocin co-treated with Dietary Fats] results in increased expression of CYBB protein (PMID 35085591)
- Trientine inhibits the reaction [Streptozocin results in increased expression of CYC1 protein] (PMID 19634143)
- arjunolic acid inhibits the reaction [Streptozocin affects the localization of CYCS protein] (PMID 19682444)
- Metformin inhibits the reaction [Streptozocin results in increased expression of CYCS mRNA] (PMID 35414346)
- morin inhibits the reaction [Streptozocin results in increased expression of CYCS mRNA] (PMID 35414346)
- Phosphocreatine inhibits the reaction [Streptozocin results in increased expression of CYCS protein] (PMID 34455488)
- Thioctic Acid inhibits the reaction [Streptozocin affects the localization of CYCS protein] (PMID 19951573)
- [Resveratrol co-treated with Streptozocin] results in increased expression of CYP1A1 mRNA (PMID 25905778)
- [Resveratrol co-treated with Streptozocin] results in decreased expression of CYP1A2 mRNA (PMID 25905778)
- [Streptozocin results in increased expression of CYP1A2 protein] which results in increased metabolism of Diazinon (PMID 17442507)
- [Resveratrol co-treated with Streptozocin] results in increased expression of CYP26A1 mRNA (PMID 25905778)
- [Resveratrol co-treated with Streptozocin] results in increased expression of CYP26B1 mRNA (PMID 25905778)
- [Resveratrol co-treated with Streptozocin] results in increased expression of CYP2B1 mRNA (PMID 25905778)
- [Resveratrol co-treated with Streptozocin] results in decreased expression of CYP2C1 mRNA (PMID 25905778)
- [Dietary Fats co-treated with Streptozocin] results in decreased expression of CYP2C11 mRNA (PMID 24815820)
- [Dietary Fats co-treated with Streptozocin] results in decreased expression of CYP2C11 protein (PMID 24815820)
- [Dietary Fats co-treated with Streptozocin] results in increased expression of and results in increased activity of CYP2E1 protein (PMID 24815820)
- [Dietary Fats co-treated with Streptozocin] results in increased expression of CYP4A1 mRNA (PMID 24815820)
- [Dietary Fats co-treated with Streptozocin] results in increased expression of CYP4A1 protein (PMID 24815820)
- [Resveratrol co-treated with Streptozocin] results in decreased expression of CYP4A1 mRNA (PMID 25905778)
- [Dietary Fats co-treated with Streptozocin] results in increased expression of CYP4A2 mRNA (PMID 24815820)
- Trientine promotes the reaction [Streptozocin results in decreased expression of CYP4A2 protein] (PMID 19634143)
- [Dietary Fats co-treated with Streptozocin] results in decreased expression of CYP7A1 mRNA (PMID 31100278)
- [Dietary Fats co-treated with Streptozocin] results in decreased expression of CYP7A1 protein (PMID 31100278)
- Fungal Polysaccharides inhibits the reaction [[Dietary Fats co-treated with Streptozocin] results in decreased expression of CYP7A1 mRNA] (PMID 31100278)
- Fungal Polysaccharides inhibits the reaction [[Dietary Fats co-treated with Streptozocin] results in decreased expression of CYP7A1 protein] (PMID 31100278)
- Metformin inhibits the reaction [[Dietary Fats co-treated with Streptozocin] results in decreased expression of CYP7A1 mRNA] (PMID 31100278)
- Metformin inhibits the reaction [[Dietary Fats co-treated with Streptozocin] results in decreased expression of CYP7A1 protein] (PMID 31100278)
- INS1 protein inhibits the reaction [Streptozocin results in increased expression of CYP8B1 mRNA] (PMID 10393316)
- [Resveratrol co-treated with Streptozocin] results in decreased expression of CYP8B1 mRNA (PMID 25905778)
- Streptozocin inhibits the reaction [Resveratrol results in increased expression of CYP8B1 mRNA] (PMID 25905778)
- [Resveratrol co-treated with Streptozocin] results in increased expression of CYYR1 mRNA (PMID 25905778)
- Trientine inhibits the reaction [Streptozocin results in increased expression of DAO protein] (PMID 19634143)
- 4-phenylbutyric acid inhibits the reaction [Streptozocin results in increased expression of DDIT3 protein] (PMID 30980806)
- Bilirubin inhibits the reaction [[Streptozocin co-treated with Dietary Fats] results in increased expression of DDIT3 mRNA] (PMID 37054934)
- Chlorogenic Acid inhibits the reaction [[Streptozocin co-treated with Dietary Fats co-treated with Fructose] results in increased expression of DDIT3 protein] (PMID 34801538)
- [Streptozocin co-treated with Dietary Fats co-treated with Fructose] results in increased expression of DDIT3 protein (PMID 34801538)
- [Streptozocin co-treated with Dietary Fats] results in increased expression of DDIT3 mRNA (PMID 37054934)
- Vitamin B 12 inhibits the reaction [Streptozocin results in increased expression of DDIT3 protein] (PMID 38049026)
- [Resveratrol co-treated with Streptozocin] results in increased expression of DDIT4 mRNA (PMID 25905778)
- vanadyl sulfate inhibits the reaction [Streptozocin results in increased expression of DECR1 mRNA] (PMID 16684804)
- 4-phenylbutyric acid inhibits the reaction [Streptozocin results in increased expression of DERL1 protein] (PMID 30980806)
- Mycophenolic Acid inhibits the reaction [Streptozocin results in increased expression of DES protein] (PMID 17624267)
- Valsartan inhibits the reaction [Streptozocin results in increased expression of DES protein] (PMID 17624267)
- [[Dietary Fats co-treated with Carbamazepine] affects the susceptibility to Streptozocin] which results in decreased expression of DGAT2 mRNA (PMID 35786680)
- [Dietary Fats co-treated with Streptozocin co-treated with Carbamazepine] results in decreased expression of DGAT2 mRNA (PMID 35786680)
- [[Streptozocin co-treated with Carbamazepine] affects the susceptibility to Dietary Fats] which results in decreased expression of DGAT2 mRNA (PMID 35786680)
- [Streptozocin co-treated with Dietary Fats] results in decreased expression of DGKH mRNA (PMID 20665664)
- [Resveratrol co-treated with Streptozocin] results in decreased expression of DHRS7 mRNA (PMID 25905778)
- [Resveratrol co-treated with Streptozocin] results in decreased expression of DIO1 mRNA (PMID 25905778)
- Trientine inhibits the reaction [Streptozocin results in increased expression of DLAT protein] (PMID 21136691)
- Trientine inhibits the reaction [Streptozocin results in increased expression of DLD protein] (PMID 21136691)
- Ibuprofen inhibits the reaction [Streptozocin results in decreased expression of DLG4 protein] (PMID 24333387)
- Memantine inhibits the reaction [Streptozocin results in decreased expression of DLG4 protein] (PMID 24333387)
- Ibuprofen inhibits the reaction [Streptozocin results in decreased expression of DLGAP2 mRNA] (PMID 24333387)
- Memantine inhibits the reaction [Streptozocin results in decreased expression of DLGAP2 mRNA] (PMID 24333387)
- Trientine inhibits the reaction [Streptozocin results in increased expression of DLST protein] (PMID 19634143, 21136691)
- [Resveratrol co-treated with Streptozocin] results in increased expression of DMBT1 mRNA (PMID 25905778)
- ferulic acid inhibits the reaction [Streptozocin results in increased expression of DNM1L protein] (PMID 31029786)
- [Dietary Fats co-treated with Streptozocin] inhibits the reaction [Ovalbumin results in decreased expression of DNMT1 mRNA] (PMID 36547818)
- [Dietary Fats co-treated with Streptozocin] inhibits the reaction [Ovalbumin results in decreased expression of DNMT1 protein] (PMID 36547818)
- Metformin promotes the reaction [[Dietary Fats co-treated with Streptozocin] inhibits the reaction [Ovalbumin results in decreased expression of DNMT1 mRNA]] (PMID 36547818)
- Metformin promotes the reaction [[Dietary Fats co-treated with Streptozocin] inhibits the reaction [Ovalbumin results in decreased expression of DNMT1 protein]] (PMID 36547818)
- DPP4 results in increased susceptibility to Streptozocin (PMID 18931022)
- tempol inhibits the reaction [Streptozocin results in increased phosphorylation of DRD1 protein] (PMID 16478977)
- Triterpenes inhibits the reaction [Streptozocin results in increased expression of ECE1 mRNA] (PMID 19000375)
- Bezafibrate inhibits the reaction [Streptozocin results in increased expression of EDN1 mRNA] (PMID 12967931)
- Triterpenes inhibits the reaction [Streptozocin results in increased expression of EDN1 protein] (PMID 19000375)
- Chlorogenic Acid inhibits the reaction [[Streptozocin co-treated with Dietary Fats co-treated with Fructose] results in increased expression of EIF2AK3 protein] (PMID 34801538)
- Metformin inhibits the reaction [[Streptozocin co-treated with Dietary Fats co-treated with Fructose] results in increased expression of EIF2AK3 protein] (PMID 34801538)
- [Streptozocin co-treated with Dietary Fats co-treated with Fructose] results in increased expression of EIF2AK3 protein (PMID 34801538)
- Vitamin B 12 inhibits the reaction [Streptozocin results in increased phosphorylation of EIF2AK3 protein] (PMID 38049026)
- vanadyl sulfate inhibits the reaction [Streptozocin results in increased expression of EIF4EBP1 mRNA] (PMID 16684804)
- Trientine inhibits the reaction [Streptozocin results in decreased expression of ENO1-PS1 protein] (PMID 19634143)
- [Resveratrol co-treated with Streptozocin] results in decreased expression of ENPEP mRNA (PMID 25905778)
- [Resveratrol co-treated with Streptozocin] results in decreased expression of ENPP2 mRNA (PMID 25905778)
- 3-aminobenzamide inhibits the reaction [Streptozocin results in increased expression of EP300 mRNA] (PMID 22228707)
- Curcumin inhibits the reaction [Streptozocin results in increased expression of EP300 mRNA] (PMID 22228707)
- [Resveratrol co-treated with Streptozocin] results in increased expression of EPCAM mRNA (PMID 25905778)
- Trientine inhibits the reaction [Streptozocin results in increased expression of EPHX1 protein] (PMID 19634143)
- dapagliflozin inhibits the reaction [[Dietary Fats co-treated with Streptozocin] results in decreased expression of EPO protein] (PMID 34391751)
- [Dietary Fats co-treated with Streptozocin] results in decreased expression of EPO protein (PMID 34391751)
- Enalapril inhibits the reaction [Streptozocin results in increased expression of EPO mRNA] (PMID 19958114)
- Simvastatin inhibits the reaction [Streptozocin results in decreased expression of EPO protein] (PMID 20821229)
- Simvastatin inhibits the reaction [Streptozocin results in increased expression of EPO mRNA] (PMID 20821229)
- Enalapril inhibits the reaction [Streptozocin results in increased expression of EPOR mRNA] (PMID 19958114)
- Enalapril inhibits the reaction [Streptozocin results in increased expression of EPOR protein] (PMID 19958114)
- Simvastatin inhibits the reaction [Streptozocin results in decreased expression of EPOR protein] (PMID 20821229)
- Simvastatin inhibits the reaction [Streptozocin results in increased expression of EPOR mRNA] (PMID 20821229)
- 3-aminobenzamide inhibits the reaction [Streptozocin results in increased expression of ERCC1 mRNA] (PMID 22228707)
- Curcumin inhibits the reaction [Streptozocin results in increased expression of ERCC1 mRNA] (PMID 22228707)
- 3-aminobenzamide inhibits the reaction [Streptozocin results in increased expression of ERCC4 mRNA] (PMID 22228707)
- Curcumin inhibits the reaction [Streptozocin results in increased expression of ERCC4 mRNA] (PMID 22228707)
- 4-phenylbutyric acid inhibits the reaction [Streptozocin results in increased expression of ERN1 protein modified form] (PMID 20399799)
- Chlorogenic Acid inhibits the reaction [[Streptozocin co-treated with Dietary Fats co-treated with Fructose] results in increased expression of ERN1 protein] (PMID 34801538)
- [Streptozocin co-treated with Dietary Fats co-treated with Fructose] results in increased expression of ERN1 protein (PMID 34801538)
- [Streptozocin co-treated with Tobacco Smoke Pollution] results in increased expression of ESR1 protein (PMID 30421503)
- Trientine inhibits the reaction [Streptozocin results in decreased expression of ETFA protein] (PMID 19634143)
- Trientine inhibits the reaction [Streptozocin results in decreased expression of ETFB protein] (PMID 19634143)
- Anthocyanins inhibits the reaction [Streptozocin results in increased expression of FADD protein] (PMID 28856781)
- Anthocyanins inhibits the reaction [Streptozocin results in increased expression of FAS protein] (PMID 28856781)
- Anthocyanins inhibits the reaction [Streptozocin results in increased expression of FASLG protein] (PMID 28856781)
- Rosiglitazone inhibits the reaction [Streptozocin results in increased expression of FASLG mRNA] (PMID 21791967)
- Allopurinol inhibits the reaction [Streptozocin results in increased expression of FASN mRNA] (PMID 23647015)
- Allopurinol inhibits the reaction [Streptozocin results in increased expression of FASN protein] (PMID 23647015)
- GHRL protein promotes the reaction [Streptozocin results in decreased expression of FASN mRNA] (PMID 20219977)
- INS protein inhibits the reaction [Streptozocin results in decreased expression of FASN mRNA] (PMID 20219977)
- nuciferine inhibits the reaction [Streptozocin results in increased expression of FASN mRNA] (PMID 33817209)
- Quercetin inhibits the reaction [Streptozocin results in increased expression of FASN mRNA] (PMID 23647015)
- Quercetin inhibits the reaction [Streptozocin results in increased expression of FASN protein] (PMID 23647015)
- citronellol inhibits the reaction [Streptozocin results in increased activity of FBP1 protein] (PMID 26944432)
- 4-phenylbutyric acid inhibits the reaction [Streptozocin results in increased expression of FBXO32 protein] (PMID 30980806)
- [Resveratrol co-treated with Streptozocin] results in increased expression of FCER1G mRNA (PMID 25905778)
- vanadyl sulfate inhibits the reaction [Streptozocin results in increased expression of FCGR3 mRNA] (PMID 16684804)
- [Resveratrol co-treated with Streptozocin] results in increased expression of FCNA mRNA (PMID 25905778)
- Rosiglitazone inhibits the reaction [Streptozocin results in decreased expression of FGFR1] (PMID 24136780)
- [Resveratrol co-treated with Streptozocin] results in decreased expression of FITM2 mRNA (PMID 25905778)
- Triterpenes inhibits the reaction [Streptozocin results in decreased expression of FKBP1B mRNA] (PMID 19000375)
- Triterpenes inhibits the reaction [Streptozocin results in decreased expression of FKBP1B protein] (PMID 19000375)
- Simvastatin inhibits the reaction [Streptozocin results in increased expression of FLT1 mRNA] (PMID 20821229)
- Simvastatin inhibits the reaction [Streptozocin results in increased phosphorylation of and results in increased expression of FLT1 protein] (PMID 20821229)
- Streptozocin results in increased phosphorylation of and results in increased expression of FLT1 protein (PMID 20821229)
- [Resveratrol co-treated with Streptozocin] results in decreased expression of FMO4 mRNA (PMID 25905778)
- 3-aminobenzamide inhibits the reaction [Streptozocin results in increased expression of FN1 mRNA] (PMID 22228707)
- Aspirin inhibits the reaction [Streptozocin results in increased expression of FN1] (PMID 14586741)
- benazepril inhibits the reaction [Streptozocin results in increased expression of FN1 mRNA] (PMID 11798618)
- Carvedilol inhibits the reaction [Streptozocin results in increased expression of FN1 protein] (PMID 12140129)
- Curcumin inhibits the reaction [Streptozocin results in increased expression of FN1 mRNA] (PMID 22228707)
- Ellagic Acid inhibits the reaction [[Streptozocin co-treated with Dietary Fats] results in increased expression of FN1 protein] (PMID 24877639)
- esculetin inhibits the reaction [Streptozocin results in increased expression of FN1 mRNA] (PMID 21450970)
- esculetin inhibits the reaction [Streptozocin results in increased expression of FN1 protein] (PMID 21450970)
- fasudil inhibits the reaction [Streptozocin results in increased expression of FN1 protein] (PMID 23376009)
- fenugreek seed meal inhibits the reaction [Streptozocin results in increased expression of FN1 protein] (PMID 25057273)
- Gallic Acid inhibits the reaction [[Streptozocin co-treated with Dietary Fats] results in increased expression of FN1 protein] (PMID 26341651)
- myricetin inhibits the reaction [[Streptozocin co-treated with Cadmium] results in increased expression of FN1 protein] (PMID 25240712)
- Organoselenium Compounds inhibits the reaction [Streptozocin results in increased expression of FN1 protein] (PMID 25301743)
- Resveratrol inhibits the reaction [Streptozocin results in increased expression of FN1 protein] (PMID 21300041, 22733486, 24413998)
- stannous mesoporphyrin inhibits the reaction [4-(4-(3-adamantan-1-ylureido)cyclohexyloxy)benzoic acid inhibits the reaction [Streptozocin results in increased expression of FN1 protein]] (PMID 23611540)
- [Streptozocin co-treated with Cadmium] results in increased expression of FN1 protein (PMID 25240712)
- [Streptozocin co-treated with Dietary Fats] results in increased expression of FN1 protein (PMID 24877639, 26341651)
